Pathway figure: Main pathways associated with response to CR
Paper: Calorie restriction and the exercise of chromatin. Alejandro Vaquero, et al. Genes Dev. 2009 Aug 15;23(16):1849-1869. PMC2725938, F1

Caption: Main pathways associated with response to CR. Metabolic fluctuations signal through a nutrient and energy level. A decrease in the nutrient levels down-regulates the IIS pathway and the nutrient-dependent kinases TOR, PKA, and AKT, which in turn up-regulate stress response organizers such as the transcription factors NF-κB and FOXOs. In parallel, the cell's energetic imbalance produced by CR up-regulates the NAD+-dependent family of Sirtuins and the nutrient-dependent kinase AMPK, which in turn activate and modulate the stress response. Sirtuins are also involved in the activation of the LKB1 kinase. Overall, as is shown in the bottom part of the figure, survival and life span increase is activated through the activation of several processes (in blue) and inhibition of others (in green).
